Relations of Homo sapiens PIK3R2 in PANTHER, through Pathway Commons
These relations were computed from reaction records, so a cited paper may support only one of the underlying steps.

PIK3R2 catalyses a step that precedes the step catalysed by INPP5A [PMID 2174051, 7624799, 7713498, 8246984, 9113989, 10358929 and 2 more]; INPPL1 [PMID 1374684, 1381348, 2174051, 2466336, 2833705, 7543144 and 131 more].